Organism: Mus musculus
Source: PhosphoSitePlus regulatory sites

Modified sites with a known effect (2):
- R416 methylation: VMTALIKrNSTIPTK | domain HSP70 | function: protein stabilization | process: carcinogenesis, induced; cell growth, induced; apoptosis, inhibited | other binding: RNA (induced) | note: binding and stabilization of BCL2 mRNA | PMID 32699135
- R447 methylation: IQVYEGErAMTRDNN | domain HSP70 | function: protein stabilization | process: carcinogenesis, induced; cell growth, induced; apoptosis, inhibited | other binding: RNA (induced) | note: binding and stabilization of BCL2 mRNA | PMID 32699135

Protein: Hspa1a (heat shock protein family A (Hsp70) member 1A)
Protein type: Chaperone; Heat shock protein; Motility/polarity/chemotaxis
UniProt: Q61696
